Vitamin E metabolic pathway in plant
Genetic improvement of tocotrienol content enhances the oxidative stability of canola oil. Min Deng, et al. Front Plant Sci. 2023;14(7):1247781. PMC10543761, F1

A vitamin E metabolic pathway in plant. HPPD, hydroxyphenylpyruvatedioxygenase; HGGT, homogentisate geranylgeranyl transferase; HPT, homogentisate phytyltransferase; HGA, homogentisic acid; VTE1, tocopherol/tocotrienol cyclase; VTE3, 2-methyl-6 phytyl/geranylgeranyl-benzoquinol methyltransferase; γ-TMT/VTE4, γ-tocopherol/tocotrienol methyltransferase.
